Causal activity model. Organism: Saccharomyces cerevisiae S288C.

Other statements:
- CPX-1036 (located in nucleus) [PMID 14562095]

Gene products: CPX-1036

Model: CPX-1036